Reaction: 2-Hydroxy-7-hydroxymethylchromene-2-carboxylate <=> 2-Hydroxy-4-hydroxymethylbenzalpyruvate
KEGG reaction R06933

## Equation
2-Hydroxy-7-hydroxymethylchromene-2-carboxylate <=> 2-Hydroxy-4-hydroxymethylbenzalpyruvate

## Compounds
- 2-Hydroxy-7-hydroxymethylchromene-2-carboxylate (C14106, C11H10O5)
- 2-Hydroxy-4-hydroxymethylbenzalpyruvate (C14107, C11H10O5)

## Substrate-product pairs
- 2-Hydroxy-7-hydroxymethylchromene-2-carboxylate / 2-Hydroxy-4-hydroxymethylbenzalpyruvate (RC03084)

## Pathways
- Naphthalene degradation (map00626)
- Microbial metabolism in diverse environments (map01120)

## Enzymes
- (EC 5.3.99.-)

## Comment
- 2-hydroxy-7-hydroxymethylchromene-2-carboxylate isomerase
